Casini2022 - genome scale metabolic model (iMTD22IC) of Methanothermobacter thermautotrophicus Delta H (BioModels MODEL2211290001): Methanogenesis: Coenzyme B, Lysine Biosynthesis
Organism: Methanothermobacter thermautotrophicus str. Delta H
4 reactions and 4 genes.

1. aksA: Homocitrate synthase (HCITS), EC 2.3.3.14
   Acetyl-CoA + water + 2-Oxoglutarate → Homocitrate, (2R)-homocitrate, 2-hydroxybutane-1,2,4-tricarboxylate + Coenzyme A, CoA-SH + Intracellular proton, H+_c  (cytosol)
   Genes: ISG35_07815
   KEGG R00271

2. hacAB: Methanogen homoaconitase (SHCD2), EC 4.2.1.114
   Homocitrate, (2R)-homocitrate, 2-hydroxybutane-1,2,4-tricarboxylate ⇌ cis-Homoaconitate, Homo-cis-aconitate, (Z)-But-1-ene-1,2,4-tricarboxylate + water  (cytosol)
   Genes: ISG35_07820 and ISG35_03890
   KEGG R03444

3. hacAB: Homoisocitrate hydro-lyase (CHACH2), EC 4.2.1.114
   cis-Homoaconitate, Homo-cis-aconitate, (Z)-But-1-ene-1,2,4-tricarboxylate + water ⇌ Homoisocitrate, (1R,2S)-homoisocitrate  (cytosol)
   Genes: ISG35_07820 and ISG35_03890
   KEGG R04371

4. aksF: homoisocitrate dehydrogenase (HICITD), EC 1.1.1.87
   Homoisocitrate, (1R,2S)-homoisocitrate + NAD+ ⇌ 2-Oxoadipate + carbon dioxide + NADH  (cytosol)
   Genes: ISG35_00835
   KEGG R01934